A biosynthetic gene cluster
Organism: Xenorhabdus sp. KJ12.1 (NCBI taxon 1851571)
Biosynthetic class: NRPS, Type I
Locus: NZ_NJCW01000032.1, positions 19426-36800
Annotation: completeness unknown, quality questionable.

Genes, in cluster order
- Xekj_RS17915 (WP_241538005.1; 321 aa, - strand): transporter
- Xekj_RS17920 (WP_099111425.1; 533 aa, - strand): NAD(P)/FAD-dependent oxidoreductase. predicted role: biosynthetic, additional
- Xekj_RS17925 (WP_099111426.1; 266 aa, - strand): cyclase family protein. EC 3.5.-.-
- Xekj_RS17930 (WP_241538006.1; 192 aa, - strand): flavin reductase family protein. predicted role: biosynthetic, additional; EC 1.-.-.-
- Xekj_RS17935 (WP_099111427.1; 416 aa, - strand): alanine-phosphoribitol ligase
- Xekj_RS17940 (WP_099111428.1; 262 aa, - strand): SDR family oxidoreductase. predicted role: biosynthetic, additional; domains adh_short_C2
- Xekj_RS17945 (WP_153044786.1; 1250 aa, + strand): non-ribosomal peptide synthetase. predicted role: biosynthetic; domain order Condensation_Starter - AMP-binding - PCP - Condensation_LCL
- Xekj_RS17950 (WP_241538007.1; 594 aa, + strand): condensation domain-containing protein. predicted role: biosynthetic, additional; domain order PCP - Epimerization - TIGR01720
- Xekj_RS17955 (WP_099111429.1; 1386 aa, + strand): non-ribosomal peptide synthetase. predicted role: biosynthetic; domain order Condensation_DCL - AMP-binding - PCP

References: PMID 28993611, doi:10.1038/s41564-017-0039-9

This cluster makes xeneprotide A, xeneprotide B, xeneprotide C (MIBiG BGC0001826).

Compounds
- xeneprotide A: C39H40N6O6, 688.3009 Da; SMILES O=C([C@H](NC([C@H](CC1=CNC2=C1C=CC=C2)NC([C@@H](NC(CC3=CC=CC=C3)=O)[C@@H](C)OC4=O)=O)=O)CC5=CNC6=C5C=CC=C6)N7[C@H]4CCC7; bioactivity: Antiparasitic, Cytotoxicity; structure evidence: Mass spectrometry [doi:10.1038/s41564-017-0039-9]; database ids pubchem:146684566, npatlas:NPA028424
- xeneprotide B: C36H42N6O6, 654.3166 Da; SMILES CC(C)CC(=O)N[C@@H]1C(=O)N[C@@H](CC2=C[NH]C3=CC=CC=C23)C(=O)N[C@H](CC2=C[NH]C3=CC=CC=C23)C(=O)N2CCC[C@H]2C(=O)O[C@@H]1C; structure evidence: Mass spectrometry [doi:10.1038/s41564-017-0039-9]; database ids pubchem:146684567, npatlas:NPA028425
- xeneprotide C: C34H38N6O6, 626.2853 Da; SMILES CCC(=O)N[C@@H]1C(=O)N[C@@H](CC2=C[NH]C3=CC=CC=C23)C(=O)N[C@H](CC2=C[NH]C3=CC=CC=C23)C(=O)N2CCC[C@H]2C(=O)O[C@@H]1C; structure evidence: Mass spectrometry [doi:10.1038/s41564-017-0039-9]; database ids npatlas:NPA028426, pubchem:146684568